Enalapril
Cricetinae, Comparative Toxicogenomics Database, MeSH D004656

Enalapril results in decreased expression of mRNA:
- AQP2, AVPR2 (PMID 12145768)

Enalapril results in decreased expression of protein modified form:
- AGT (PMID 12145768)

Enalapril results in decreased expression of protein:
- AVP (PMID 12145768)
